Regulon: FnrN regulon
Species: Rhodospirillum centenum SW
Database: RegPrecise 3
Biological process: Oxidative stress response; Nitrogen fixation
Effector: Oxygen
Regulator family: CRP
Regulator locus tag: RC1_2984
Regulog: FnrN - Rhodospirillales
Regulator type: Transcription factor
Regulation mode: activator (repressor)
Size: 7 genes in 4 operons
Method: comparative genomics reconstruction; positions are relative to the first gene's start codon

Regulated operons:
Operon ompW
  Site: GAATTGATCCAGGTCAGGGC at -121 (score 5.5)
  ompW (RC1_1607): Outer membrane protein W precursor
Operon fnrN
  Site: ACCTTGACTTGGATCAAGAC at -305 (score 5.2)
  fnrN (RC1_2984): Nitrogen fixation and oxygen response transcriptional regulator FnrN, Crp family
Operon hemA
  Site: GAATTGACCGACATCAACGC at -164 (score 5.4)
  hemA (RC1_0996): 5-aminolevulinate synthase (EC 2.3.1.37)
Operon ccoN-ccoO-ccoQ-ccoP
  Sites: GCATTGACATTCGTCAAAAC at -190 (score 4.9); CCGTTGATTCAAATCAATGC at -120 (score 5.4)
  ccoN (RC1_1280): Cytochrome c oxidase subunit CcoN (EC 1.9.3.1)
  ccoO (RC1_1279): Cytochrome c oxidase subunit CcoO (EC 1.9.3.1)
  ccoQ (RC1_1278): Cytochrome c oxidase subunit CcoQ (EC 1.9.3.1)
  ccoP (RC1_1277): Cytochrome c oxidase subunit CcoP (EC 1.9.3.1)
